# FKBP7
Organism: Homo sapiens
Identifier: Q9Y680
Protein name: Peptidyl-prolyl cis-trans isomerase FKBP7

Regulation collected from pathway and interaction resources:
E2F4 (Transcription factor E2F4) regulates transcription of FKBP7 [HTRIdb; PMID 17531812]
Binding partners, no direction known: SGTA [HuRI, IntAct; PMID 25416956, 32296183]; WFDC2 [HINT, HuRI, IntAct; PMID 33961781, 32296183]

Intercellular roles and location: intracellular, transmembrane